Reactions and enzymes of one metabolic pathway
1. (indol-3-yl)acetate + L-aspartate + ATP = H+ + (indol-3-yl)acetyl-L-aspartate + AMP + diphosphate
   enzyme:  (EC 6.3)
   note: IAA-amino acid conjugates studied in Arabidopsis thaliana are formed through the action of GH3 family members that catalyze this reaction |CITS: [15659623]|.; natural substrates
   ids: MetaCyc RXN-2946
2. (indol-3-yl)acetate + H2O + oxidized electron carrier = 2-oxoindole-3-acetate + reduced two electron carrier
   enzyme: no enzyme assigned
   note: natural substrates, generic
   ids: MetaCyc RXN-3181
3. (indol-3-yl)acetyl-L-aspartate = (2-oxindol-3-yl)acetyl-L-aspartate
   enzyme: no enzyme assigned
   note: natural substrates
   ids: MetaCyc RXN-3184
4. (2-oxindol-3-yl)acetyl-L-aspartate + H2O = 2-oxoindole-3-acetate + L-aspartate
   enzyme: no enzyme assigned
   note: natural substrates
   ids: MetaCyc RXN-3185
Gene names in square brackets are Swiss-Prot proteins with that EC number.

Pathway: indole-3-acetate inactivation II (MetaCyc pathway; reactions matched in BKMS-react)